mTOR pathway
Matcha green tea (MGT) inhibits the propagation of cancer stem cells (CSCs), by targeting mitochondrial metabolism, glycolysis and multiple cell signalling pathways. Gloria Bonuccelli, et al. Aging (Albany NY). 2018 Aug;10(8):1867-1883. PMC6128439, Figure 6

IPA analysis: Schematic representation of mTOR pathway. IPA analysis revealed changes in the expression of proteins involved in mTOR signaling after MGT treatment for 48 hours. In this map, the 40S ribosome was indicated as dramatically down-regulated (intense green color), suggesting likely inhibition of protein translation.

Candidate Homo sapiens genes, from OCR of the figure and alias matching: MTOR, INSR, RS1, PDK1, TSC1, PC, RPTOR, RHEB, EIF4B, EIF4E, ATG13, ULK1, RPS6, ELF3
